aniline
Oryctolagus cuniculus, Comparative Toxicogenomics Database, MeSH C023650

Interactions in context:
- [CYP2E1 protein co-treated with POR protein] results in increased hydroxylation of aniline (PMID 2292581)
